Type: natural product

Targets:
A1 receptor [Adora1] (antagonist; pKi 5.5; rat; PMID 8691424)
A2A receptor [ADORA2A] (antagonist; pKi 5.5; human; PMID 8691424)
A3 receptor [ADORA3] (antagonist; pKi 4.8; human; PMID 8691424)

Ligand: flavone